bispyribac
Cyprinus carpio, Comparative Toxicogenomics Database, MeSH C549011

Bispyribac affects the activity of protein:
- ACHE (PMID 20809548)

Bispyribac results in decreased activity of protein:
- CAT (PMID 20809548)

Effects on cell and tissue processes:
- [bispyribac results in decreased glutathione transferase activity] which results in decreased glutathione derivative biosynthetic process, in Liver (PMID 20809548)
- bispyribac results in decreased glutathione transferase activity, in Liver (PMID 20809548)
- bispyribac results in increased lipid oxidation, in Liver (PMID 20809548)
- bispyribac results in increased lipid oxidation, in Brain (PMID 20809548)
- bispyribac results in increased lipid oxidation, in Muscles (PMID 20809548)
- [bispyribac results in increased lipid oxidation] which results in increased abundance of Malondialdehyde, in Liver (PMID 20809548)
- [bispyribac results in increased lipid oxidation] which results in increased abundance of Malondialdehyde, in Brain (PMID 20809548)
- [bispyribac results in increased lipid oxidation] which results in increased abundance of Malondialdehyde, in Muscles (PMID 20809548)
- bispyribac results in increased protein oxidation, in Liver (PMID 20809548)
